MNXR177662: RXN0-4223.c

Reaction: RNA-Holder = nucleoside 5'-phosphate
Not balanced or not checked.
EC numbers: 3.1.13.-

The same reaction in each source database:
- ModelSEED rxn26075 (RXN0-4223.c): RNA-Holder = Nucleoside-Monophosphates
